Organism: Pyrococcus horikoshii (strain ATCC 700860 / DSM 12428 / JCM 9974 / NBRC 100139 / OT-3)

Member: Phosphomevalonate dehydratase small subunit, gene PH0353, UniProt O58091, EC 4.2.1.182
  (R)-5-phosphomevalonate => (2E)-3-methyl-5-phosphooxypent-2-enoate + H2O [RHEA:78975]
  Evidence for the pathway: by sequence model
Member: Anhydromevalonate phosphate decarboxylase, gene PH0963, UniProt O58701, EC 4.1.1.126
  (2E)-3-methyl-5-phosphooxypent-2-enoate + H(+) => isopentenyl phosphate + CO2 [RHEA:78971]
  Cofactors: prenylated FMN, Mn(2+)
  Evidence for the pathway: by similarity

Sub-pathway: isopentenyl diphosphate from (R)-mevalonate
Step 1 of 3: Mevalonate kinase, gene mvk (PH1625), UniProt O59291, EC 2.7.1.36
  (R)-mevalonate + ATP = (R)-5-phosphomevalonate + ADP + H(+) [RHEA:17065]
  Cofactors: Mg(2+)
  Location: Cytoplasm
  Evidence for the pathway: by sequence model

Pathway: isopentenyl diphosphate biosynthesis via mevalonate pathway (isoprenoid biosynthesis) in Pyrococcus horikoshii (strain ATCC 700860 / DSM 12428 / JCM 9974 / NBRC 100139 / OT-3).
